TMEM219: pathway-derived functional interactions
Reactome functional interaction network. Organism: Homo sapiens.

TMEM219 is functionally linked, without direction, to [same complex, shared input] IGFBP3.